Phenylephrine (part 2 of 7)
Rattus norvegicus, Comparative Toxicogenomics Database, MeSH D010656

- parthenolide inhibits the reaction [Phenylephrine results in increased expression of CCL2 mRNA] (PMID 15728586)
- 2-(2-amino-3-methoxyphenyl)-4H-1-benzopyran-4-one inhibits the reaction [Phenylephrine results in increased expression of CCND1 protein] (PMID 12163013)
- 2-(2-amino-3-methoxyphenyl)-4H-1-benzopyran-4-one inhibits the reaction [Phenylephrine results in increased expression of CCND3 protein] (PMID 12163013)
- Phenylephrine inhibits the reaction [HEXIM1 protein binds to CCNT1 protein] (PMID 17459355)
- Glyburide inhibits the reaction [[Phenylephrine co-treated with 5-butyl-6-hydroxy-10-chlorobenzo(c)quinolizinium chloride] results in increased activity of CFTR protein] (PMID 17596272)
- [Phenylephrine co-treated with 5-butyl-6-hydroxy-10-chlorobenzo(c)quinolizinium chloride] results in increased activity of CFTR protein (PMID 17596272)
- [Phenylephrine co-treated with 6-hydroxy-10-chlorobenzo(c)quinolizinium] results in increased activity of CFTR protein (PMID 17596272)
- Copper Sulfate inhibits the reaction [Phenylephrine results in decreased expression of COX11 protein] (PMID 23818984)
- periodate-oxidized adenosine inhibits the reaction [Phenylephrine results in decreased expression of COX11 protein] (PMID 23818984)
- VEGFA protein inhibits the reaction [Phenylephrine results in decreased expression of COX11 protein] (PMID 25107896)
- Copper Sulfate inhibits the reaction [Phenylephrine results in decreased expression of COX17 protein] (PMID 23818984)
- periodate-oxidized adenosine inhibits the reaction [Phenylephrine results in decreased expression of COX17 protein] (PMID 23818984)
- VEGFA protein inhibits the reaction [Phenylephrine results in decreased expression of COX17 protein] (PMID 25107896)
- Copper Sulfate inhibits the reaction [Phenylephrine results in decreased expression of COX4I1 protein] (PMID 23818984)
- periodate-oxidized adenosine inhibits the reaction [Phenylephrine results in decreased expression of COX4I1 protein] (PMID 23818984)
- 4-(3-(2-propyl-3-hydroxy-4-acetyl)phenoxy)propyloxyphenoxy acetic acid inhibits the reaction [Phenylephrine results in decreased expression of CPT1B mRNA] (PMID 15721863)
- AICA ribonucleotide inhibits the reaction [Phenylephrine results in decreased expression of CPT1B mRNA] (PMID 19699196)
- AICA ribonucleotide inhibits the reaction [Phenylephrine results in decreased expression of CPT1B protein] (PMID 19699196)
- dorsomorphin promotes the reaction [Phenylephrine results in decreased expression of CPT1B mRNA] (PMID 19699196)
- dorsomorphin promotes the reaction [Phenylephrine results in decreased expression of CPT1B protein] (PMID 19699196)
- adenosine-3',5'-cyclic phosphorothioate inhibits the reaction [Phenylephrine results in increased phosphorylation of and results in increased activity of CREB1 protein] (PMID 15522277)
- N-(2-(4-bromocinnamylamino)ethyl)-5-isoquinolinesulfonamide inhibits the reaction [Phenylephrine results in increased phosphorylation of and results in increased activity of CREB1 protein] (PMID 15522277)
- Phenylephrine promotes the reaction [CREB1 protein binds to CREBBP protein] (PMID 15522277)
- Phenylephrine results in increased phosphorylation of and results in increased activity of CREB1 protein (PMID 14741741, 15522277)
- Prazosin inhibits the reaction [Phenylephrine results in increased phosphorylation of and results in increased activity of CREB1 protein] (PMID 15522277)
- Propranolol inhibits the reaction [Phenylephrine results in increased phosphorylation of and results in increased activity of CREB1 protein] (PMID 15522277)
- Ro 31-8220 inhibits the reaction [Phenylephrine results in increased phosphorylation of and results in increased activity of CREB1 protein] (PMID 15522277)
- RPS6KA5 protein inhibits the reaction [Phenylephrine results in increased phosphorylation of and results in increased activity of CREB1 protein] (PMID 15522277)
- CREBBP protein affects the reaction [Phenylephrine results in increased expression of NPPA mRNA] (PMID 11705990)
- CREBBP protein results in increased susceptibility to Phenylephrine (PMID 12477714)
- Phenylephrine promotes the reaction [NR3C2 protein binds to CREBBP protein] (PMID 19966502)
- [Phenylephrine results in increased activity of CREBBP protein] which results in increased expression of NPPA protein (PMID 12477714)
- Phenylephrine results in increased expression of and results in increased localization of CREBBP protein (PMID 19966502)
- Phenylephrine results in increased phosphorylation of and results in increased activity of CREBBP protein (PMID 15006641)
- Phenylephrine promotes the reaction [CTNNB1 protein binds to NPPA promoter] (PMID 19799869)
- Phenylephrine promotes the reaction [Benzo(a)pyrene results in increased expression of CYP1A2 mRNA] (PMID 16510159)
- Phenylephrine promotes the reaction [Benzo(a)pyrene results in increased expression of CYP1A2 protein] (PMID 16510159)
- Prazosin inhibits the reaction [Phenylephrine promotes the reaction [Benzo(a)pyrene results in increased expression of CYP1A2 mRNA]] (PMID 16510159)
- 20-hydroxy-5,8,11,14-eicosatetraenoic acid affects the reaction [CYP4A1 protein affects the susceptibility to Phenylephrine] (PMID 11124159)
- 20-hydroxy-5,8,11,14-eicosatetraenoic acid inhibits the reaction [DDMS inhibits the reaction [CYP4A1 protein results in increased susceptibility to Phenylephrine]] (PMID 12388396)
- 20-hydroxyeicosa-6(Z),15(Z)-dienoic acid inhibits the reaction [CYP4A1 protein results in increased susceptibility to Phenylephrine] (PMID 12388396)
- CYP4A1 protein affects the susceptibility to Phenylephrine (PMID 11124159)
- CYP4A1 protein results in increased susceptibility to Phenylephrine (PMID 12388396)
- DDMS inhibits the reaction [CYP4A1 protein results in increased susceptibility to Phenylephrine] (PMID 12388396)
- N-(2-methyl-4,5-bis(methylsulfonyl)benzoyl)guanidine inhibits the reaction [Phenylephrine results in increased expression of DNM1L protein] (PMID 20886221)
- sanglifehrin A inhibits the reaction [Phenylephrine results in increased expression of DNM1L protein] (PMID 20886221)
- DUSP6 protein inhibits the reaction [Phenylephrine results in increased phosphorylation of EIF4EBP1 protein] (PMID 15757502)
- DUSP6 protein inhibits the reaction [Phenylephrine results in increased phosphorylation of MAPK1 protein] (PMID 15757502)
- DUSP6 protein inhibits the reaction [Phenylephrine results in increased phosphorylation of MAPK3 protein] (PMID 15757502)
- DUSP6 protein inhibits the reaction [Phenylephrine results in increased phosphorylation of RPS6KB1 protein] (PMID 15757502)
- EDN1 protein results in increased susceptibility to Phenylephrine (PMID 20977430)
- Phenylephrine promotes the reaction [GATA4 protein binds to EDN1 promoter] (PMID 10788492)
- Polyphenols inhibits the reaction [EDN1 protein results in increased susceptibility to Phenylephrine] (PMID 20977430)
- Prazosin inhibits the reaction [Phenylephrine results in increased expression of EDN1 protein] (PMID 15007106)
- Y 27632 inhibits the reaction [Phenylephrine results in increased expression of EDN1 mRNA] (PMID 11739382)
- ZFPM2 protein inhibits the reaction [Phenylephrine results in increased expression of EDN1 mRNA] (PMID 15220332)
- [cyclo(Trp-Asp-Pro-Val-Leu) binds to and results in decreased activity of EDNRA protein] which results in decreased susceptibility to Phenylephrine (PMID 15007106)
- phosphoramidon inhibits the reaction [Phenylephrine results in increased expression of EDNRA protein] (PMID 15007106)
- [EGF protein binds to EGFR protein] promotes the reaction [Phenylephrine results in increased phosphorylation of MAPK1 protein] (PMID 16760267)
- [EGF protein binds to EGFR protein] promotes the reaction [Phenylephrine results in increased phosphorylation of MAPK3 protein] (PMID 16760267)
- Phenylephrine results in increased cleavage of and results in increased secretion of EGF protein (PMID 16760267)
- Phenylephrine promotes the reaction [EGR1 protein binds to FGF2 promoter] (PMID 10779383)
- CGP 57380 inhibits the reaction [Phenylephrine results in increased phosphorylation of EIF4E protein] (PMID 15757502)
- Sirolimus inhibits the reaction [Phenylephrine results in increased phosphorylation of EIF4E protein] (PMID 15757502)
- U 0126 inhibits the reaction [Phenylephrine results in increased phosphorylation of EIF4E protein] (PMID 15757502)
- 2-(2-chloro-4-iodophenylamino)-N-cyclopropylmethoxy-3,4-difluorobenzamide inhibits the reaction [Phenylephrine results in increased phosphorylation of EIF4EBP1 protein] (PMID 12411397)
- bisindolylmaleimide I inhibits the reaction [Phenylephrine results in increased phosphorylation of EIF4EBP1 protein] (PMID 12720544)
- rottlerin inhibits the reaction [Phenylephrine results in increased phosphorylation of EIF4EBP1 protein] (PMID 12720544)
- Sirolimus inhibits the reaction [Phenylephrine results in increased phosphorylation of EIF4EBP1 protein] (PMID 12411397)
- U 0126 inhibits the reaction [Phenylephrine results in increased phosphorylation of EIF4EBP1 protein] (PMID 12411397)
- 2-(2-amino-3-methoxyphenyl)-4H-1-benzopyran-4-one inhibits the reaction [Phenylephrine results in increased expression of ELK1 mRNA] (PMID 10900171)
- MAPK1 protein affects the reaction [Phenylephrine results in increased expression of ELK1 mRNA] (PMID 10900171)
- MAPK3 protein affects the reaction [Phenylephrine results in increased expression of ELK1 mRNA] (PMID 10900171)
- Phenylephrine promotes the reaction [ELK1 protein modified form binds to FOS promoter] (PMID 10900171)
- 2-(2-amino-3-methoxyphenyl)-4H-1-benzopyran-4-one inhibits the reaction [Phenylephrine results in increased expression of EP300 mRNA] (PMID 11705990)
- anacardic acid inhibits the reaction [Phenylephrine results in increased expression of EP300 protein] (PMID 23297412)
- EP300 protein affects the reaction [Phenylephrine results in increased expression of MYH7 mRNA] (PMID 27094368)
- EP300 protein affects the reaction [Phenylephrine results in increased expression of NPPA mRNA] (PMID 11705990, 27094368)
- EP300 protein affects the reaction [Phenylephrine results in increased expression of NPPB mRNA] (PMID 27094368)
- EP300 protein promotes the reaction [Phenylephrine results in increased expression of MYH7 mRNA] (PMID 15593114)
- EP300 protein results in increased susceptibility to Phenylephrine (PMID 12477714)
- MAPK1 protein promotes the reaction [Phenylephrine results in increased expression of EP300 mRNA] (PMID 11705990)
- Phenylephrine promotes the reaction [EP300 protein binds to NPPA promoter] (PMID 23297412)
- Phenylephrine promotes the reaction [GATA4 protein binds to EP300 protein] (PMID 15220332)
- [Phenylephrine results in increased activity of EP300 protein] which results in increased expression of NPPA protein (PMID 12477714)
- Phenylephrine results in increased phosphorylation of and results in increased activity of EP300 protein (PMID 15006641)
- Resveratrol inhibits the reaction [Phenylephrine promotes the reaction [EP300 protein binds to NPPA promoter]] (PMID 23297412)
- Resveratrol inhibits the reaction [Phenylephrine results in increased expression of EP300 protein] (PMID 23297412)
- [SIRT6 protein co-treated with EP300 protein] affects the reaction [Phenylephrine results in increased expression of NPPA mRNA] (PMID 27094368)
- [SIRT6 protein co-treated with EP300 protein] affects the reaction [Phenylephrine results in increased expression of NPPB mRNA] (PMID 27094368)
- SIRT6 protein inhibits the reaction [Phenylephrine results in increased expression of EP300 protein] (PMID 27094368)
- ZFPM2 protein inhibits the reaction [Phenylephrine promotes the reaction [GATA4 protein binds to EP300 protein]] (PMID 15220332)
- EYA2 protein inhibits the reaction [Phenylephrine results in increased expression of MYH7 protein] (PMID 17327491)
- EYA2 protein inhibits the reaction [Phenylephrine results in increased expression of NPPA protein] (PMID 17327491)
- FHL2 gene mutant form results in decreased susceptibility to Phenylephrine (PMID 25358972)
- N-(2-methyl-4,5-bis(methylsulfonyl)benzoyl)guanidine inhibits the reaction [Phenylephrine results in increased expression of FIS1 protein] (PMID 20886221)
- sanglifehrin A inhibits the reaction [Phenylephrine results in increased expression of FIS1 protein] (PMID 20886221)
- FLT1 protein promotes the reaction [Phenylephrine results in increased activity of PRKG1 protein] (PMID 19542178)
- 2-(2-amino-3-methoxyphenyl)-4H-1-benzopyran-4-one inhibits the reaction [Phenylephrine results in increased expression of FOS mRNA] (PMID 10900171)
- 2-(4-(2-carboxyethyl)phenethylamino)-5'-N-ethylcarboxamidoadenosine inhibits the reaction [Phenylephrine results in increased expression of FOS mRNA] (PMID 15452191)
- FOS protein affects the susceptibility to Phenylephrine (PMID 10422649)
- N(6)-(3-iodobenzyl)-5'-N-methylcarboxamidoadenosine inhibits the reaction [Phenylephrine results in increased expression of FOS mRNA] (PMID 15452191)
- N(6)-cyclopentyladenosine inhibits the reaction [Phenylephrine results in increased expression of FOS mRNA] (PMID 15452191)
- [Phenylephrine co-treated with Adenosine Triphosphate] results in increased expression of FOS mRNA (PMID 19463813)
- Phenylephrine promotes the reaction [JUN protein binds to FOS protein] (PMID 14764439)
- PRKCZ protein affects the reaction [Phenylephrine results in increased expression of FOS mRNA] (PMID 27094369)
- Troglitazone inhibits the reaction [Phenylephrine results in increased expression of FOS protein] (PMID 10422649)
- Phenylephrine promotes the reaction [FOXO1 protein results in increased expression of TNF mRNA] (PMID 16020479)
- Phenylephrine results in increased expression of and results in decreased phosphorylation of and affects the localization of FOXO1 protein (PMID 16020479)
- 2-(2-amino-3-methoxyphenyl)-4H-1-benzopyran-4-one inhibits the reaction [Phenylephrine results in increased activity of GATA4 protein] (PMID 10788492)
- 2-(2-amino-3-methoxyphenyl)-4H-1-benzopyran-4-one inhibits the reaction [Phenylephrine results in increased phosphorylation of GATA4 protein] (PMID 10788492)
- GATA4 protein affects the susceptibility to Phenylephrine (PMID 18252717)
- latrunculin B inhibits the reaction [Phenylephrine results in increased activity of GATA4 protein] (PMID 11739382)
- MAPK1 protein affects the reaction [Phenylephrine results in increased phosphorylation of GATA4 protein] (PMID 10788492)
- MAPK3 protein affects the reaction [Phenylephrine results in increased phosphorylation of GATA4 protein] (PMID 10788492)
- Phenylephrine results in increased phosphorylation of and results in increased activity of GATA4 protein (PMID 10788492)
- Y 27632 inhibits the reaction [Phenylephrine results in increased activity of GATA4 protein] (PMID 11739382)
- ZFPM2 protein inhibits the reaction [Phenylephrine results in increased activity of GATA4 protein] (PMID 15220332)
- 2-(2-amino-3-methoxyphenyl)-4H-1-benzopyran-4-one inhibits the reaction [Phenylephrine results in increased expression of GJA1 mRNA] (PMID 18445782)
- 2-(2-amino-3-methoxyphenyl)-4H-1-benzopyran-4-one inhibits the reaction [Phenylephrine results in increased expression of GJA1 protein] (PMID 18445782)
- bisindolylmaleimide I inhibits the reaction [Phenylephrine results in increased expression of GJA1 mRNA] (PMID 16352648, 18445782)
- bisindolylmaleimide I inhibits the reaction [Phenylephrine results in increased expression of GJA1 protein] (PMID 18445782)
- GJA1 protein affects the susceptibility to Phenylephrine (PMID 18593691)
- SB 203580 inhibits the reaction [Phenylephrine results in increased expression of GJA1 mRNA] (PMID 18445782)
- SB 203580 inhibits the reaction [Phenylephrine results in increased expression of GJA1 protein] (PMID 18445782)
- GLRX3 protein affects the susceptibility to Phenylephrine (PMID 16809552)
- GLRX3 protein inhibits the reaction [Phenylephrine results in increased expression of NPPA protein] (PMID 16809552)
- GLRX3 protein inhibits the reaction [Phenylephrine results in increased phosphorylation of and results in increased activity of MAPK1 protein] (PMID 16809552)
- GLRX3 protein inhibits the reaction [Phenylephrine results in increased phosphorylation of and results in increased activity of MAPK3 protein] (PMID 16809552)
- GLRX3 protein inhibits the reaction [Phenylephrine results in increased phosphorylation of and results in increased activity of MAPK8 protein] (PMID 16809552)
- GLRX3 protein inhibits the reaction [Phenylephrine results in increased phosphorylation of and results in increased activity of PRKCA protein] (PMID 16809552)
- GLRX3 protein inhibits the reaction [Phenylephrine results in increased phosphorylation of and results in increased activity of PRKCE protein] (PMID 16809552)
- GLRX3 protein inhibits the reaction [Phenylephrine results in increased phosphorylation of and results in increased activity of PRKCZ protein] (PMID 16809552)
- RTKI cpd inhibits the reaction [GNAQ protein promotes the reaction [Phenylephrine results in increased expression of NPPA protein]] (PMID 14676212)
- Uridine Triphosphate inhibits the reaction [GNAQ protein promotes the reaction [Phenylephrine results in increased expression of NPPA protein]] (PMID 14676212)
- GNAS protein affects the susceptibility to Phenylephrine (PMID 10696522)
- alfuzosin inhibits the reaction [Phenylephrine results in decreased secretion of GNRH1 protein] (PMID 1975657)
- alfuzosin inhibits the reaction [Phenylephrine results in increased secretion of GNRH1 protein] (PMID 1975657)
- Testosterone affects the reaction [Phenylephrine affects the secretion of GNRH1 protein] (PMID 1975657)
- GRK2 protein affects the reaction [Phenylephrine results in increased expression of MYH7 mRNA] (PMID 28759639)
- GRK2 protein affects the reaction [Phenylephrine results in increased expression of NPPA mRNA] (PMID 28759639)
- GRK2 protein affects the reaction [Phenylephrine results in increased expression of NPPB mRNA] (PMID 28759639)
- GRK2 protein affects the reaction [Phenylephrine results in increased phosphorylation of GSK3B protein] (PMID 28759639)
- SGK1 protein promotes the reaction [Phenylephrine results in increased phosphorylation of GSK3B protein] (PMID 15795328)
- IGF1 protein affects the susceptibility to Phenylephrine (PMID 11159833)
- IGFBP4 protein affects the susceptibility to Phenylephrine (PMID 11159833)
- IKBKB protein promotes the reaction [Phenylephrine results in increased expression of NPPA mRNA] (PMID 11381115)
- Halothane affects the reaction [IL1B protein affects the susceptibility to Phenylephrine] (PMID 11506125)
- IL1B protein affects the susceptibility to Phenylephrine (PMID 11506125)
- IL1B protein results in decreased susceptibility to Phenylephrine (PMID 13679239)
- [Resveratrol co-treated with Phenylephrine] results in increased expression of IL6 mRNA (PMID 22748497)
- ILK protein affects the reaction [Phenylephrine results in increased expression of NPPA mRNA] (PMID 16170337)
- 2-(2-amino-3-methoxyphenyl)-4H-1-benzopyran-4-one inhibits the reaction [Phenylephrine results in increased expression of JUN mRNA] (PMID 19002563)
- CEP-11004 inhibits the reaction [Phenylephrine results in increased phosphorylation of JUN protein] (PMID 20067472)
- JUN gene mutant form inhibits the reaction [Phenylephrine results in increased expression of NPPA mRNA] (PMID 11799083)
- JUN gene mutant form inhibits the reaction [Phenylephrine results in increased expression of NPPB mRNA] (PMID 11799083)
- JUN protein affects the susceptibility to Phenylephrine (PMID 11799083)
- MAPK1 protein promotes the reaction [Phenylephrine results in increased expression of JUN mRNA] (PMID 19002563)
- MAPK3 protein promotes the reaction [Phenylephrine results in increased expression of JUN mRNA] (PMID 19002563)
- Phenylephrine inhibits the reaction [MAPK7 protein results in increased expression of JUN protein] (PMID 12574153)
- pyrazolanthrone inhibits the reaction [Phenylephrine results in increased expression of JUN mRNA] (PMID 19002563)
- Ro 31-8220 inhibits the reaction [Phenylephrine results in increased expression of JUN mRNA] (PMID 19002563)
- RPS6KA5 protein promotes the reaction [Phenylephrine results in increased expression of JUN mRNA] (PMID 19002563)
- SB 203580 inhibits the reaction [Phenylephrine results in increased expression of JUN mRNA] (PMID 19002563)
- KCND2 protein inhibits the reaction [Phenylephrine results in increased activity of NFATC1 protein] (PMID 12403671)
- KCND2 protein inhibits the reaction [Phenylephrine results in increased expression of NPPA mRNA] (PMID 12403671)
- KCND2 protein results in decreased susceptibility to Phenylephrine (PMID 12403671)
- MAPK8 protein affects the reaction [Phenylephrine results in decreased expression of KCNIP2 mRNA] (PMID 16385079)
- Copper inhibits the reaction [Phenylephrine results in increased expression of KDR protein] (PMID 24903162)
- Phenylephrine inhibits the reaction [KLF4 protein binds to NPPA promoter] (PMID 19729022)
- SK-7041 inhibits the reaction [Phenylephrine inhibits the reaction [KLF4 protein binds to NPPA promoter]] (PMID 19729022)
- MAP2K1 protein affects the reaction [Phenylephrine results in increased expression of NPPA mRNA] (PMID 10888249)
- MAP2K1 protein affects the reaction [Phenylephrine results in increased phosphorylation of and results in increased activity of MAPK1 protein] (PMID 10888249)
- MAP2K1 protein affects the reaction [Phenylephrine results in increased phosphorylation of and results in increased activity of MAPK3 protein] (PMID 10888249)
- KN 93 inhibits the reaction [Phenylephrine results in increased activity of MAP3K5 protein] (PMID 15629441)
- 2-(2-amino-3-methoxyphenyl)-4H-1-benzopyran-4-one inhibits the reaction [Phenylephrine results in increased phosphorylation of MAPK1 protein] (PMID 10727428)
- 2-(2-chloro-4-iodophenylamino)-N-cyclopropylmethoxy-3,4-difluorobenzamide inhibits the reaction [Phenylephrine results in increased activity of MAPK1 protein] (PMID 12513686)
- bisindolylmaleimide I inhibits the reaction [Phenylephrine results in increased activity of MAPK1 protein] (PMID 12720544)
- bisindolylmaleimide I inhibits the reaction [Phenylephrine results in increased phosphorylation of MAPK1 protein] (PMID 18445782)
- bisindolylmaleimide inhibits the reaction [Phenylephrine results in increased phosphorylation of MAPK1 protein] (PMID 14975926)
- BMY 7378 inhibits the reaction [Phenylephrine results in increased phosphorylation of MAPK1 protein] (PMID 16760267)
- calphostin C inhibits the reaction [Phenylephrine results in increased phosphorylation of and results in increased activity of MAPK1 protein] (PMID 16877402)
- Cyclosporine inhibits the reaction [Phenylephrine results in increased phosphorylation of and results in increased activity of MAPK1 protein] (PMID 16513848)
- Docosahexaenoic Acids inhibits the reaction [Phenylephrine results in increased phosphorylation of and affects the localization of MAPK1 protein] (PMID 15258898)
- latrunculin B inhibits the reaction [Phenylephrine results in increased phosphorylation of and results in increased activity of MAPK1 protein] (PMID 11739382)
- Lovastatin inhibits the reaction [Phenylephrine results in increased phosphorylation of MAPK1 protein] (PMID 12213976)
- N-(2-methyl-4,5-bis(methylsulfonyl)benzoyl)guanidine inhibits the reaction [Phenylephrine results in increased phosphorylation of and results in increased activity of MAPK1 protein] (PMID 16513848)
- N-(2(R)-2-(hydroxamidocarbonylmethyl)-4-methylpentanoyl)-L-tryptophan methylamide inhibits the reaction [Phenylephrine results in increased phosphorylation of MAPK1 protein] (PMID 16760267)
- Phenylephrine results in increased phosphorylation of and affects the localization of MAPK1 protein (PMID 15258898)
- Phenylephrine results in increased phosphorylation of and results in increased activity of MAPK1 protein (PMID 10888249, 11705990, 11739382)
- [Phenylephrine results in increased phosphorylation of MAPK1 protein] which affects the expression of TGFB1I1 protein (PMID 19540241)
- Prazosin inhibits the reaction [Phenylephrine results in increased activity of MAPK1 protein] (PMID 12513686)
- Prazosin inhibits the reaction [Phenylephrine results in increased phosphorylation of MAPK1 protein] (PMID 18445782)
- RGS2 protein inhibits the reaction [Phenylephrine results in increased phosphorylation of and results in increased activity of MAPK1 protein] (PMID 16517124)
- Ro 31-8220 inhibits the reaction [Phenylephrine results in increased phosphorylation of and results in increased activity of MAPK1 protein] (PMID 16877402)
- rottlerin inhibits the reaction [Phenylephrine results in increased activity of MAPK1 protein] (PMID 12720544)
- rottlerin promotes the reaction [Phenylephrine results in increased phosphorylation of MAPK1 protein] (PMID 14975926)
- RTKI cpd inhibits the reaction [Phenylephrine results in increased phosphorylation of and results in increased activity of MAPK1 protein] (PMID 14676212)
- Ruthenium Red inhibits the reaction [Phenylephrine results in increased phosphorylation of and results in increased activity of MAPK1 protein] (PMID 16513848)
- SLC9A1 protein promotes the reaction [Phenylephrine results in increased phosphorylation of and results in increased activity of MAPK1 protein] (PMID 16513848)
- U 0126 inhibits the reaction [Phenylephrine results in increased activity of MAPK1 protein] (PMID 12513686)
- Y 27632 inhibits the reaction [Phenylephrine results in increased phosphorylation of and results in increased activity of MAPK1 protein] (PMID 11739382)
- 2-(2-amino-3-methoxyphenyl)-4H-1-benzopyran-4-one inhibits the reaction [Phenylephrine results in increased phosphorylation of MAPK3 protein] (PMID 10727428)
- 2-(2-chloro-4-iodophenylamino)-N-cyclopropylmethoxy-3,4-difluorobenzamide inhibits the reaction [Phenylephrine results in increased activity of MAPK3 protein] (PMID 12513686)
- bisindolylmaleimide I inhibits the reaction [Phenylephrine results in increased activity of MAPK3 protein] (PMID 12720544)
- bisindolylmaleimide I inhibits the reaction [Phenylephrine results in increased phosphorylation of MAPK3 protein] (PMID 18445782)
- bisindolylmaleimide inhibits the reaction [Phenylephrine results in increased phosphorylation of MAPK3 protein] (PMID 14975926)
- BMY 7378 inhibits the reaction [Phenylephrine results in increased phosphorylation of MAPK3 protein] (PMID 16760267)
- calphostin C inhibits the reaction [Phenylephrine results in increased phosphorylation of and results in increased activity of MAPK3 protein] (PMID 16877402)
